MNXR151369: Divinyl protochlorophyllide a 8-vinyl-reductase

Reaction: NADP(+) + Protochlorophyllide = NADPH + Divinylprotochlorophyllide
Not balanced or not checked.
EC numbers: 1.3.1.75 (3,8-divinyl protochlorophyllide a 8-vinyl-reductase (NADPH))

The same reaction in each source database:
- BiGG DVOCHR (Divinyl protochlorophyllide a 8-vinyl-reductase): Nicotinamide adenine dinucleotide phosphate + Protochlorophyllide = H+ + Nicotinamide adenine dinucleotide phosphate - reduced + Divinylprotochlorophyllide
